EC 1.17.3.2: xanthine oxidase (BRENDA) (part 4 of 8)
Reaction: xanthine + H2O + O2 = Urate + H2O2

George, J.; Struthers, A.D. The role of urate and xanthine oxidase inhibitors in cardiovascular disease (2008), Cardiovasc. Ther., 26, 59-64.
Organisms: Homo sapiens, Rattus norvegicus
Natural substrates and products: enzyme inhibitors exert beneficial effect on endothelial dysfunction, mechanisms, overview, mechanism of action in cardiovascular disease, overview [Homo sapiens, Rattus norvegicus]; xanthine + H2O + O2 -> urate + H2O2 (urate is involved in development of endothelial dysfunction, overview) [Homo sapiens, Rattus norvegicus]
Substrates and products: allopurinol + H2O + O2 -> oxypurinol + H2O2 (allopurinol is a substrate and a competitive inhibitor for xanthine oxidase, it binds irreversibly at the active site reducing molybdenum VI to IV) [Homo sapiens, Rattus norvegicus]; xanthine + H2O + O2 -> urate + H2O2 (production of superoxide radicals, mechanism of stepwise enzyme reduction during catalysis, overview) [Homo sapiens, Rattus norvegicus]
Inhibitors (-): allopurinol (i.e. 1, 5-dihydro-4H-pyrazolo [3, 4-d]pyrimidine-4-one, allopurinol is a substrate and a competitive inhibitor for xanthine oxidase, it binds irreversibly at the active site reducing molybdenum VI to IV, and it is used for treatment of hyperuricemia) [Homo sapiens, Rattus norvegicus]
Source tissue: endothelium [Homo sapiens, Rattus norvegicus]; heart [Homo sapiens, Rattus norvegicus]

Huang, X.F.; Li, H.Q.; Shi, L.; Xue, J.Y.; Ruan, B.F.; Zhu, H.L. Synthesis of resveratrol analogues, and evaluation of their cytotoxic and xanthine oxidase inhibitory activities (2008), Chem. Biodivers., 5, 636-642.
Organisms: Homo sapiens
Inhibitors (-): 2,4-dihydroxy-6-[(E)-2-(4-hydroxyphenyl)ethenyl]benzaldehyde; 2-hydroxy-4-methoxy-6-[(E)-2-(4-methoxyphenyl)ethenyl]benzaldehyde (a resveratrol derivative); 2-hydroxy-6-[(E)-2-(4-hydroxyphenyl)ethenyl]-4-methoxybenzaldehyde (a resveratrol derivative); allopurinol; inhibitory potencies and cytotoxicity of resveratrol derivatives, no inhibition of xanthine oxidase by 4,6-dihydroxy-2-[(E)-2-(4-hydroxyphenyl)ethenyl]benzene-1,3-dicarbaldehyde, 4-(3-bromopropoxy)-2-((E)-2-[4-(3-bromopropoxy)phenyl]ethenyl)-6-hydroxybenzaldehyde, 2,4-dimethoxy-6-[(E)-2-(4-methoxyphenyl)ethenyl]benzaldehyde, ethyl (4-formyl-3-hydroxy-5-[(E)-2-(4-hydroxyphenyl)ethenyl]phenoxy)acetate, ethyl (4-((E)-2-[5-(2-ethoxy-2-oxoethoxy)-2-formyl-3-hydroxyphenyl]ethenyl)phenoxy)acetate, ethyl (4-((E)-2-[3,5-bis(2-ethoxy-2-oxoethoxy)-2-formylphenyl]ethenyl)phenoxy)acetate, and 4-(3-bromopropoxy)-2-hydroxy-6-[(E)-2-(4-hydroxyphenyl)ethenyl]benzaldehyde, overview; resveratrol (i.e. 5[(E)-2-(4-hydroxyphenyl)ethenyl]benzene-1,3-diol, found in grapes as well as in other plants, is a natural phytoalexin, which is biosynthesized in response to pathogenic attack or other stress conditions)
IC50: 0.0025 mM for 2,4-dihydroxy-6-[(E)-2-(4-hydroxyphenyl)ethenyl]benzaldehyde (pH 7.8, 25°C); 0.0134 mM for allopurinol (pH 7.8, 25°C); 0.0139 mM for resveratrol (pH 7.8, 25°C); 0.0169 mM for 2-hydroxy-4-methoxy-6-[(E)-2-(4-methoxyphenyl)ethenyl]benzaldehyde (pH 7.8, 25°C); 0.0266 mM for 2-hydroxy-6-[(E)-2-(4-hydroxyphenyl)ethenyl]-4-methoxybenzaldehyde (pH 7.8, 25°C)
Source tissue: carcinoma cell; commercial preparation; KB cell (a nasopharyngeal epidermoid tumor cell line)
pH optimum: 7.8 (assay at)
Temperature optimum: 25 °C (assay at)

Liu, X.; Chen, R.; Shang, Y.; Jiao, B.; Huang, C. Lithospermic acid as a novel xanthine oxidase inhibitor has anti-inflammatory and hypouricemic effects in rats (2008), Chem. Biol. Interact., 176, 137-142.
Organisms: Rattus norvegicus
Natural substrates and products: xanthine + H2O + O2 -> urate + H2O2 (production of superoxide radicals)
Inhibitors (-): lithospermic acid (isolated from roots of medicinal herb Salvia mitiorrhiza, the compound shows competitive enzyme inhibition activity and in vivo hypouricemic and anti-inflammatory effects in rats pretreated with uricase inhibitor potassium oxonate, overview)
IC50: IC50 of lithopsermic acid is 0.0052 mg/ml
Specific activity: measurement of reactive oxygen species production by human neutrophils
Source tissue: neutrophil
pH optimum: 7.5 (assay at)

BRENDA reference 686064
Organisms: Bos taurus
Natural substrates and products: xanthine + H2O + O2 -> urate + H2O2 (production of superoxide radicals)
Substrates and products: xanthine + H2O + O2 -> urate + H2O2 (production of superoxide radicals, determination of a reactive intermediate oxygen species relevant to superoxide and hydroxyl radicals, method optimization using electron transfer via H2O2, luminol, and aminophthallate, overview)
Source tissue: milk
pH optimum: 7.6 (assay at)
Temperature optimum: 25 °C (assay at)
Names used: XOD

Luchtemberg, M.N.; Petronilho, F.; Constantino, L.; Gelain, D.P.; Andrades, M.; Ritter, C.; Moreira, J.C.; Streck, E.L.; Dal-Pizzol, F. Xanthine oxidase activity in patients with sepsis (2008), Clin. Biochem., 41, 1186-1190.
Organisms: Homo sapiens
Natural substrates and products: the enzyme activity, but not oxidative damage parameters, at the time of sepsis diagnosis is significantly higher in non-survival septic patients than in survival patients, overview
Source tissue: blood
Application: diagnostics (the enzyme activity detection in sepsis can be used for a negative prognosis in sepsis diagnosis, overview)

Loftus, J.P.; Belknap, J.K.; Stankiewicz, K.M.; Black, S.J. Laminar xanthine oxidase, superoxide dismutase and catalase activities in the prodromal stage of black-walnut induced equine laminitis (2007), Equine Vet. J., 39, 48-53.
Organisms: Equus caballus
Natural substrates and products: xanthine + H2O + O2 -> urate + H2O2 (the enzyme is involved in development of ischemia and equine laminitis, overview)
Substrates and products: the enzyme shows two conformational stages with different activities: one is the xanthine oxidase, the second is xanthine dehydrogenase, EC 1.17.1.4; xanthine + H2O + O2 -> urate + H2O2 (production of superoxide radicals)
Source tissue: hoof lamina; liver; lung; skin
Names used: xanthine oxidase (one of two conformational stages of the enzyme with different activities, the second is xanthine dehydrogenase); xanthine:oxygen oxidoreductase; XOR

Reigan, P.; Gbaj, A.; Stratford, I.J.; Bryce, R.A.; Freeman, S. Xanthine oxidase-activated prodrugs of thymidine phosphorylase inhibitors (2008), Eur. J. Med. Chem., 43, 1248-1260.
Organisms: Bos taurus
Natural substrates and products: xanthine + H2O + O2 -> urate + H2O2
Substrates and products: 5-chloro-6-[(2-iminopyrrolidin-1-yl)methyl]-3H-pyrimidin-4-one + H2O + O2 -> ?; 6-amino-5-bromo-1H-pyrimidin-2-one + H2O + O2 -> ?; 6-amino-5-bromo-3H-pyrimidin-4-one + H2O + O2 -> ?; 6-amino-5-bromopyrimidine + H2O + O2 -> ?; 7H-pyrrolo[2,3-d]pyrimidin-2(1H)-one + H2O + O2 -> ?; 7H-pyrrolo[2,3-d]pyrimidin-4(3H)-one + H2O + O2 -> ?; 7H-pyrrolo[2,3-d]pyrimidine + H2O + O2 -> ?; 5-chloro-6-methyl-3H-pyrimidin-4-one is no substrate
KM: 0.0238 mM for 6-amino-5-bromo-3H-pyrimidin-4-one; 0.0298 mM for 1H-pyrrolo[2,3-d]pyrimidin-2-ol (substrate and inhibitor compound); 0.0325 mM for 6-amino-5-bromo-1H-pyrimidin-2-one; 0.0444 mM for 6-amino-5-bromopyrimidine; 0.0451 mM for 3,7-dihydro-4H-pyrrolo[2,3-d]pyrimidin-4-one (substrate and inhibitor compound); 0.0649 mM for 5-chloro-6-[(2-iminopyrrolidin-1-yl)methyl]-3H-pyrimidin-4-one (substrate and inhibitor compound); 0.0672 mM for 7H-pyrrolo[2,3-d]pyrimidine (substrate and inhibitor compound)
Source tissue: milk (buttermilk)

Gupta, S.; Rodrigues, L.M.; Esteves, A.P.; Oliveira-Campos, A.M.; Nascimento, M.S.; Nazareth, N.; Cidade, H.; Neves, M.P.; Fernandes, E.; Pinto, M.; Cerqueira, N.M.; Bras, N. Synthesis of N-aryl-5-amino-4-cyanopyrazole derivatives as potent xanthine oxidase inhibitors (2008), Eur. J. Med. Chem., 43, 771-780.
Organisms: Homo sapiens
Inhibitors (-): (4'-methoxyphenyl)-1H-pyrazolo[3,4-d]pyrimidin-4-ylamine; 1-(4'-nitrophenyl)-1H-pyrazolo[3,4-d]pyrimidin-4-ylamine; 1-(4'-trifluoromethylphenyl)-1H-pyrazolo[3,4-d]pyrimidin-4-ylamine; 1-4-tolyl-1H-pyrazolo[3,4-d]pyrimidin-4-ylamine; 4-(4'-aminopyrazolo[3,4-d]pyrimidin-1-yl)-benzonitrile; 5-amino-1-(4'-carboxyphenyl)-1H-pyrazole-4-carbonitrile; synthesis of N-aryl-5-amino-4-cyanopyrazole derivatives as enzyme inhibitors, potencies of the compounds in enzyme inhibition and cell growth inhibition, overview; N-(4''-carboxyphenyl)-N-(2',3',4',6'-tetra-O-acetyl-beta-D-glucopyranosyl)pyrazolo[3,4-d] pyrimidine; N-(4'-carboxyphenyl)-1H-4-aminopyrazolo[3,4-d]pyrimidine; [4'-(4''-aminopyrazolo[3,4-d]pyrimidin-1''-yl)-benzoylamino]-acetic acid methyl ester; [4'-(5-amino-4-cyanopyrazol-1-yl)-benzoylamino]-acetic acid methyl ester
IC50: 0.00008 mM for [4'-(4''-aminopyrazolo[3,4-d]pyrimidin-1''-yl)-benzoylamino]-acetic acid methyl ester; 0.00018 mM for 1-(4'-trifluoromethylphenyl)-1H-pyrazolo[3,4-d]pyrimidin-4-ylamine; 0.0004 mM for 4-(4'-aminopyrazolo[3,4-d]pyrimidin-1-yl)-benzonitrile; 0.0022 mM for 1-(4'-nitrophenyl)-1H-pyrazolo[3,4-d]pyrimidin-4-ylamine; 0.0174 mM for 1-4-tolyl-1H-pyrazolo[3,4-d]pyrimidin-4-ylamine; 0.0184 mM for N-(4''-carboxyphenyl)-N-(2',3',4',6'-tetra-O-acetyl-beta-D-glucopyranosyl)pyrazolo[3,4-d] pyrimidine; 0.0196 mM for (4'-methoxyphenyl)-1H-pyrazolo[3,4-d]pyrimidin-4-ylamine; 0.0361 mM for 5-amino-1-(4'-carboxyphenyl)-1H-pyrazole-4-carbonitrile; 0.0379 mM for [4'-(5-amino-4-cyanopyrazol-1-yl)-benzoylamino]-acetic acid methyl ester; 0.081 mM for N-(4'-carboxyphenyl)-1H-4-aminopyrazolo[3,4-d]pyrimidine
KM: 0.0072 mM for xanthine
Source tissue: MCF-7 cell (tumor cell line); NCI-H460 cell (tumor cell line); SF-268 cell (tumor cell line)

You, Z.L.; Shi, D.H.; Xu, C.; Zhang, Q.; Zhu, H.L. Schiff base transition metal complexes as novel inhibitors of xanthine oxidase (2008), Eur. J. Med. Chem., 43, 862-871.
Organisms: Mus musculus
Inhibitors (-): allopurinol; Cd2+; Cu2(C16H24N2O)2ClO4; Cu2+; Cu[Cu(CH3COO)(C17H16N2O2)]2; Mn[Mn(CH3COO)(C25H20N2O2)]2; inhibitory potency of Schiff base transition metal complexes, structures, overview; Zn2+; Zn[(Zn(C3H4N2)(C17H18N2O2))2(NO3)](NO3); Zn[{Zn(C3H4N2)(C17H18N2O2)}2(NO3)](NO3); [Cd(C12H16N2)(m-NCS)2]; [Co(C16H23N2O)2]ClO4; [Cu(C13H11N2O)(H2O)] x ClO4; [Cu(C13H11N2O)(H2O)](NO3) x H2O; [Cu2(C16H24N2O)2Cl4]; [Mn(C17H16N2O2)N3]; [Zn(C9H10N2)(Cl)2]
IC50: 0.0014 mM for Cu2+ (pH 7.8); 0.0022 mM for [Cd(C12H16N2)(m-NCS)2] (pH 7.8); 0.00367 mM for Cd2+ (pH 7.8); 0.0103 mM for allopurinol (pH 7.8); 0.0104 mM for [Cu2(C16H24N2O)2Cl4] (pH 7.8); 0.013 mM for Cu[Cu(CH3COO)(C17H16N2O2)]2 (pH 7.8); 0.0195 mM for [Zn(C9H10N2)(Cl)2] (pH 7.8); 0.0232 mM for Zn[(Zn(C3H4N2)(C17H18N2O2))2(NO3)](NO3) (pH 7.8); 0.0234 mM for Cu2(C16H24N2O)2ClO4 (pH 7.8); 0.0254 mM for Mn[Mn(CH3COO)(C25H20N2O2)]2 (pH 7.8); 0.0461 mM for Zn2+ (pH 7.8); 0.047 mM for [Co(C16H23N2O)2]ClO4 (pH 7.8); 0.0539 mM for [Mn(C17H16N2O2)N3] (pH 7.8); 0.08125 mM for [Cu(C13H11N2O)(H2O)](NO3) x H2O (pH 7.8); 0.0962 mM for [Cu(C13H11N2O)(H2O)] x ClO4 (pH 7.8)
pH optimum: 7.8 (assay at)

Inkster, M.E.; Cotter, M.A.; Cameron, N.E. Treatment with the xanthine oxidase inhibitor, allopurinol, improves nerve and vascular function in diabetic rats (2007), Eur. J. Pharmacol., 561, 63-71.
Organisms: Rattus norvegicus
Protein: male sprague-dawley rats
Natural substrates and products: xanthine + H2O + O2 -> urate + H2O2 (xanthine oxidase is an important source of reactive oxygen species that contributes to neurovascular dysfunction in experimental diabetes, overview)
Substrates and products: xanthine + H2O + O2 -> urate + H2O2 (production of superoxide radicals)
Inhibitors (-): allopurinol (treatment with the inhibitor improves nerve and vascular function in diabetic rats, sciatic nerve and superior cervical ganglion blood flow is halved by diabetes and allopurinol corrects this by approximately 63%, Ngamma-nitro-L-arginine acts as an antagonist, effects on diabetic and non-diabetic rats, overview)
Application: pharmacology (inhibition of xanthine oxidase is a potential therapeutic approach to diabetic neuropathy and vasculopathy)

Chang, Y.C.; Lee, F.W.; Chen, C.S.; Huang, S.T.; Tsai, S.H.; Huang, S.H.; Lin, C.M. Structure-activity relationship of C6-C3 phenylpropanoids on xanthine oxidase-inhibiting and free radical-scavenging activities (2007), Free Radic. Biol. Med., 43, 1541-1551.
Organisms: Mus musculus
Natural substrates and products: xanthine + H2O + O2 -> urate + H2O2 (production of superoxide radicals, treatment with an enzyme inhibitor largely prevents the development of endothelial dysfunction and atherosclerosis in mice)
Substrates and products: xanthine + H2O + O2 -> urate + H2O2 (production of superoxide radicals)
Inhibitors (-): 2-coumaric acid (competitively inhibits the enzyme by binding to the active site, have a protective effect against reactive oxygen species in cells, structure-function relationship, computational molecular docking, overview); 2-methoxycinnamic acid (competitively inhibits the enzyme by binding to the active site, have a protective effect against reactive oxygen species in cells, structure-function relationship, computational molecular docking, overview); 3-coumaric acid (competitively inhibits the enzyme by binding to the active site, have a protective effect against reactive oxygen species in cells, structure-function relationship, computational molecular docking, overview); 3-methoxycinnamic acid (competitively inhibits the enzyme by binding to the active site, have a protective effect against reactive oxygen species in cells, structure-function relationship, computational molecular docking, overview); 4-coumaric acid (competitively inhibits the enzyme by binding to the active site, have a protective effect against reactive oxygen species in cells, structure-function relationship, computational molecular docking, overview); 4-methoxycinnamic acid (competitively inhibits the enzyme by binding to the active site, have a protective effect against reactive oxygen species in cells, structure-function relationship, computational molecular docking, overview); allopurinol (36.6% inhibition at 0.04 mM); aminoguanidine (78.6% inhibition at 0.04 mM); ascorbate (43.5% inhibition at 0.04 mM); caffeic acid (42.8% inhibition at 0.04 mM, competitively inhibits the enzyme by binding to the active site, have a protective effect against reactive oxygen species in cells, structure-function relationship, computational molecular docking, overview); caffeic acid phenethyl ester (55.0% inhibition at 0.004 mM, competitively inhibits the enzyme by binding to the active site, have a protective effect against reactive oxygen species in cells, structure-function relationship, computational molecular docking, overview); Cinnamic acid (40.2% inhibition at 0.04 mM, competitively inhibits the enzyme by binding to the active site, have a protective effect against reactive oxygen species in cells, structure-function relationship, computational molecular docking, overview); ferulic acid (competitively inhibits the enzyme by binding to the active site, have a protective effect against reactive oxygen species in cells, structure-function relationship, computational molecular docking, overview); isoferulic acid (competitively inhibits the enzyme by binding to the active site, have a protective effect against reactive oxygen species in cells, structure-function relationship, computational molecular docking, overview); inhibitory effects of phenylpropanoids on DNA relaxation activities, 1,1-diphenyl-2-picrylhydrazyl, and 5,5-dimethyl-1-pyrroline-N-oxide, and on iron-induced hydroxyl radical formation, hydroxyl radical-scavenger properties of the compounds, overview, 3D modelling of docking
IC50: 0.00143 mM for allopurinol (pH 8.0, 37°C, competitive versus xanthine); 0.00626 mM for caffeic acid phenethyl ester (pH 8.0, 37°C, competitive versus xanthine); 0.0654 mM for caffeic acid (pH 8.0, 37°C, competitive versus xanthine); 0.0654 mM for caffeic acid (pH 8.0, 37°C, versus xanthine); 0.0939 mM for ferulic acid (pH 8.0, 37°C, versus xanthine); 0.0969 mM for 4-coumaric acid (pH 8.0, 37°C, versus xanthine); 0.1432 mM for isoferulic acid (pH 8.0, 37°C, versus xanthine); 0.1567 mM for caffeic acid phenethyl ester (pH 8.0, 37°C, inhibition of hydroxylradical formation in the dimethyl-1-pyrroline-N-oxide spin-trapping assay); 0.184 mM for 4-methoxycinnamic acid (pH 8.0, 37°C, versus xanthine)
Source tissue: RAW-264.7 cell (a mouse monocyte-macrophage cell line, ATCC TIB-71)
pH optimum: 8 (assay at)
Temperature optimum: 37 °C (assay at)

Shin, M.H.; Moon, Y.J.; Seo, J.E.; Lee, Y.; Kim, K.H.; Chung, J.H. Reactive oxygen species produced by NADPH oxidase, xanthine oxidase, and mitochondrial electron transport system mediate heat shock-induced MMP-1 and MMP-9 expression (2008), Free Radic. Biol. Med., 44, 635-645.
Organisms: Homo sapiens
Natural substrates and products: the enzyme is induced by heat shock, the reactive oxygen species produced by heat shock may play an important role in the heat shock-induced activation of MAPKs, which can induce MMP-1 and-9 expressions, overview; xanthine + H2O + O2 -> urate + H2O2 (production of superoxide radicals)
Activators (+): heat shock, e.g. by infrared light, induces the enzyme and reactive oxygen species production in keratinocytes and skin, overview
Source tissue: commercial preparation; HaCaT cell; keratinocyte; skin
pH optimum: 7.5 (assay at)
Temperature optimum: 37 °C (assay at)

Aranda, R.; Domenech, E.; Rus, A.D.; Real, J.T.; Sastre, J.; Vina, J.; Pallardo, F.V. Age-related increase in xanthine oxidase activity in human plasma and rat tissues (2007), Free Radic. Res., 41, 1195-1200.
Organisms: Homo sapiens, Rattus norvegicus
Natural substrates and products: xanthine + H2O + O2 -> urate + H2O2 (old animals show higher enzyme expression and activity than young rats which promotes a worse prognosis for patients with chronic heart failure due to the increased contents of risk factor urate, overview) [Rattus norvegicus]; xanthine + H2O + O2 -> urate + H2O2 (old persons show higher enzyme expression and activity than young persons which promotes a worse prognosis for patients with chronic heart failure due to the increased contents of risk factor urate, overview) [Homo sapiens]
Substrates and products: xanthine + H2O + O2 -> urate + H2O2 [Homo sapiens, Rattus norvegicus]
Source tissue: aorta (wall) [Rattus norvegicus]; blood (positive correlation between plasma xanthine oxidase and age of the individual) [Homo sapiens]; plasma (positive correlation between plasma xanthine oxidase activity and expression and age of the animal) [Rattus norvegicus]; skeletal muscle (positive correlation between plasma xanthine oxidase activity and expression and age of the animal) [Rattus norvegicus]
Names used: formerly EC 1.1.3.22 [Homo sapiens, Rattus norvegicus]

Ohta, Y.; Matsura, T.; Kitagawa, A.; Tokunaga, K.; Yamada, K. Xanthine oxidase-derived reactive oxygen species contribute to the development of D-galactosamine-induced liver injury in rats (2007), Free Radic. Res., 41, 135-144.
Organisms: Rattus norvegicus
Protein: male Wistar rats
Natural substrates and products: xanthine oxidase-derived reactive oxygen species contribute to the development of D-galactosamine-induced liver injury in rats, overview
Activators (+): liver injury due to treatment with D-galactosamine imduces the hepatic enzyme expression
Source tissue: liver

Lavelli, V. Antioxidant activity of minimally processed red chicory (Cichorium intybus L.) evaluated in xanthine oxidase-, myeloperoxidase-, and diaphorase-catalyzed reactions (2008), J. Agric. Food Chem., 56, 7194-7200.
Organisms: Bos taurus
Natural substrates and products: xanthine + H2O + O2 -> urate + H2O2 (production of superoxide radicals)
Inhibitors (-): chicoric acid (i.e. dicaffeoyltartaric acid); chlorogenic acid (i.e. 5-O-caffeoylquinic acid); Cichorium intybus extract (leaves from var. silvestre, hydroxycinnamic acids and flavonoids show antioxidant activity, activity and contents of hydroxycinnamic acids and flavonoids decrease by less than 20% during storage of the minimally processed red chicory products, inhibitory compound overview); cyanidin 3-O-(6-O-malonyl-beta-D-glucoside); cyanidin-3-O-beta-D-glucoside; luteolin 7-O-beta-D-glucuronide; quercetin 3-O-beta-D-glucoside; quercetin 3-O-beta-D-glucuronide; Trolox (a radical scavenger compound)
Source tissue: commercial preparation (from milk); milk
Names used: XOD

Pauff, J.M.; Zhang, J.; Bell, C.E.; Hille, R. Substrate orientation in xanthine oxidase: crystal structure of enzyme in reaction with 2-hydroxy-6-methylpurine (2008), J. Biol. Chem., 283, 4818-4824.
Organisms: Bos taurus
Protein: XDH (P80457)
Natural substrates and products: xanthine + H2O + O2 -> urate + H2O2
Substrates and products: xanthine + H2O + O2 -> urate + H2O2 (orientation of xanthine in the active site of xanthine oxidoreductase,structure, overview)
Metals and ions: Molybdenum (active site molybdenum center structure, overview)
Inhibitors (-): 2-hydroxy-6-methylpurine (interacts with Arg880 in both active sites of the enzyme dimer, binding structure, overview); alloxanthine; FYX-051
Source tissue: milk
Subunits: dimer
Crystal structure: enzyme in complex with inhibitor 2-hydroxy-6-methylpurine, 10 mg/ml purified enzyme in 40 mM Tris-HCl, pH 7.8, 20 mM diphosphate, pH 8.5, 0.2 mM EDTA and 5 mM DTT, batch method mixing 0.02 ml of protein solution and 0.01 ml of precipitant solution, the latter containing of 12-14% PEG 8000, 0.1 M potassium phosphate, and 0.2 mM EDTA, pH 7.2, for 2-3 days at 25°C, X-ray diffraction structure determination and analysis at 2.3 A resolution, molecular replacement
Purification: native enzyme partially by gel filtration from fresh unpasteurized milk

Hayashi, K.; Kimata, H.; Obata, K.; Matsushita, A.; Fukata, A.; Hashimoto, K.; Noda, A.; Iwase, M.; Koike, Y.; Yokota, M.; Nagata, K. Xanthine oxidase inhibition improves left ventricular dysfunction in dilated cardiomyopathic hamsters (2008), J. Card. Fail., 14, 238-244.
Organisms: Mesocricetus auratus
Protein: male TO-2 cardiomyopathic Syrian hamsters
Natural substrates and products: xanthine + H2O + O2 -> urate + H2O2 (xanthine oxidase inhibition, meaning a decrease in myocardial oxidative stress, improves left ventricular dysfunction in dilated cardiomyopathic hamsters, modelling, overview)
Substrates and products: xanthine + H2O + O2 -> urate + H2O2 (production of superoxide radicals)
Inhibitors (-): allopurinol (treatment of TO-2 hamsters with allopurinol inhibits both the decrease in GSH/GSSG ratio and the increase in malondialdehyde levels in the heart)
Source tissue: heart
Application: pharmacology (the enzyme is a target in treatment of heart failure)

Khosravan, R.; Kukulka, M.J.; Wu, J.T.; Joseph-Ridge, N.; Vernillet, L. The effect of age and gender on pharmacokinetics, pharmacodynamics, and safety of febuxostat, a novel nonpurine selective inhibitor of xanthine oxidase (2008), J. Clin. Pharmacol., 48, 1014-1024.
Organisms: Homo sapiens
Protein: female and male
Natural substrates and products: xanthine + H2O + O2 -> urate + H2O2
Inhibitors (-): febuxostat (i.e. 2-[3-cyano-4-(2-methylpropoxy)-phenyl]-4-methylthiazole-5-carboxylic acid, a nonpurine-selective inhibitor used for management of hyperuricemia in patients with gout, effects of age and gender on pharmacokinetics, pharmacodynamics, and safety, detailed overview)

Wang, G.F.; Shang, Y.J.; Jiao, B.H.; Huang, C.G. Renierol from marine sponge Haliclona sp.: a natural inhibitor of xanthine oxidase with hypouricemic effects (2008), J. Enzyme Inhib. Med. Chem., 23, 406-410.
Organisms: Mus musculus
Protein: male ICR mice
Natural substrates and products: hypoxanthine + 2 H2O + 2 O2 -> urate + 2 H2O2 (production of superoxide radicals); xanthine + H2O + O2 -> urate + H2O2 (production of superoxide radicals)
Inhibitors (-): renierol (a natural enzyme inhibitor from the marine sponge Haliclona sp.)
IC50: 1.36-1.85 mM for renierol (pH 7.5, inhibition of superoxide and urate production, respectively)
pH optimum: 7.5 (assay at)

Liu, X.; Chen, R.; Shang, Y.; Jiao, B.; Huang, C. Superoxide radicals scavenging and xanthine oxidase inhibitory activity of magnesium lithospermate B from Salvia miltiorrhiza (2008), J. Enzyme Inhib. Med. Chem., 24, 663-668.
Organisms: Mus musculus
Natural substrates and products: xanthine + H2O + O2 -> urate + H2O2 (production of superoxide radicals)
Inhibitors (-): magnesium lithospermate B (from Salvia miltiorrhiza, an eastern medical plant, i.e. Danshen or Dansham, competitive inhibition, the compound shows hypouricemic activity in vivo against potassium oxonate-induced hyperuricaemia in mice)

Matesanz, N.; Lafuente, N.; Azcutia, V.; Martin, D.; Cuadrado, A.; Nevado, J.; Rodriguez-Manas, L.; Sanchez-Ferrer, C.F.; Peiro, C. Xanthine oxidase-derived extracellular superoxide anions stimulate activator protein 1 activity and hypertrophy in human vascular smooth muscle via c-Jun N-terminal kinase and p38 mitogen-activated protein kinases (2007), J. Hypertens., 25, 609-618.
Organisms: Homo sapiens
Natural substrates and products: xanthine + H2O + O2 -> urate + H2O2 (xanthine oxidase-derived extracellular superoxide anions stimulate activator protein 1 activity and hypertrophy in vascular smooth muscle via c-Jun N-terminal kinase and p38 mitogen-activated protein kinases, xanthine and xanthine oxidase treatment of smooth muscle cells lead to increased cell growth and size, overview)
Substrates and products: xanthine + H2O + O2 -> urate + H2O2
Source tissue: aorta (smooth muscle cells); blood vessel; smooth muscle (vascular)
pH optimum: 7.8 (assay at)
Temperature optimum: 37 °C (assay at)
Names used: formerly EC 1.1.3.22

Mostefai, H.A.; Agouni, A.; Carusio, N.; Mastronardi, M.L.; Heymes, C.; Henrion, D.; Andriantsitohaina, R.; Martinez, M.C. Phosphatidylinositol 3-kinase and xanthine oxidase regulate nitric oxide and reactive oxygen species productions by apoptotic lymphocyte microparticles in endothelial cells (2008), J. Immunol., 180, 5028-5035.
Organisms: Homo sapiens
Natural substrates and products: phosphatidylinositol 3-kinase and xanthine oxidase regulate nitric oxide and reactive oxygen species productions by apoptotic lymphocyte microparticles in endothelial cells, overview; xanthine + H2O + O2 -> urate + H2O2 (production of reactive oxygen species via superoxide radicals involved in endothelial dysfunction)
Substrates and products: xanthine + H2O + O2 -> urate + H2O2 (production of superoxide radicals)
Activators (+): apoptotic lymphocyte microparticles (microparticles are membrane vesicles released during cell activation and apoptosis, they activate reactive oxygen species production by xanthine oxidase in endothelial cells and aorta, inhibition of phosphoinositol 3-kinase enhances the activating effect, xanthine oxidase inhibitors reduce it, overview)
Source tissue: aorta; CCRF-CEM cell (a lymphoid cell line); endothelial cell

Devrim, E.; Avci, A.; Ergueder, I.B.; Karagenc, N.; Kuelah, B.; Durak, I. Activities of xanthine oxidase and superoxide dismutase enzymes in rat intestinal tissues in sepsis (2008), J. Trauma, 64, 733-735.
Organisms: Rattus norvegicus
Protein: Sprague-Dawley rats
Activators (+): experimental sepsis induces the enzyme in the intestine
Source tissue: intestine (enzyme activity in intestinal tissues in experimental sepsis, overview)

Zhao, L.; Roche, B.M.; Wessale, J.L.; Kijtawornrat, A.; Lolly, J.L.; Shemanski, D.; Hamlin, R.L. Chronic xanthine oxidase inhibition following myocardial infarction in rabbits: effects of early versus delayed treatment (2008), Life Sci., 82, 495-502.
Organisms: Oryctolagus cuniculus
Protein: male New Zealand White rabbits
Natural substrates and products: chronic enzyme inhibition by allopurinol or febuxostat cannot prevent or treat the progression of congestive heart failure induced by coronary artery ligation in rabbits, overview; xanthine + H2O + O2 -> urate + H2O2
Substrates and products: xanthine + H2O + O2 -> urate + H2O2 (production of superoxide radicals)
Inhibitors (-): allopurinol; febuxostat (a potent non-purine, selective inhibitor of the enzyme); oxypurinol (active metabolite of allopurinol)
Source tissue: heart (enzyme expression is increased in the failing heart)

Chekulayeva, L.; Shevchuk, I.; Chekulayev, V.; Oginskaya, E. Influence of heating on the activity of xanthine oxidase in tumor cells subjected to the phototoxic action of hematoporphyrin derivative (2007), Neoplasma, 54, 229-234.
Organisms: Mus musculus
Protein: white, mongrel, 3-months-old, female mice
Natural substrates and products: the enzyme is capable to generate superoxide radicals and H2O2 derived from it, the synthesis of the radicals is increased upon a temperature shift from 30°C to 45°C and by photosensitization of tumor cells with a hematoporphyrin derivative, overview
Substrates and products: pterin + H2O + O2 -> ? (fluorometric assay method)
Activators (+): heat stress at 44°C induces the enzyme
Source tissue: Ehrlich ascites carcinoma cell
Temperature optimum: 37 °C (assay at)
Temperature range: increase of activity from 30°C to 44°C, inactivation at 60°C
Names used: XOD

Sanchez-Lozada, L.G.; Tapia, E.; Soto, V.; Avila-Casado, C.; Franco, M.; Zhao, L.; Johnson, R.J. Treatment with the xanthine oxidase inhibitor febuxostat lowers uric acid and alleviates systemic and glomerular hypertension in experimental hyperuricaemia (2008), Nephrol. Dial. Transplant., 23, 1179-1185.
Organisms: Rattus norvegicus
Protein: male sprague-dawley rats
Natural substrates and products: xanthine + H2O + O2 -> urate + H2O2 (xanthine oxidase inhibition by febuxostat lowers uric acid and alleviates systemic and glomerular hypertension in hyperuricaemia, experimentally-induced by inhibition of uricase with oxonic acid, overview)
Substrates and products: xanthine + H2O + O2 -> urate + H2O2 (production of superoxide radicals)
Inhibitors (-): allopurinol; febuxostat (the inhibitor lowers uric acid and alleviates systemic and glomerular hypertension in experimental hyperuricaemia)
Source tissue: kidney

Kaszaki, J.; Palasthy, Z.; Erczes, D.; Racz, A.; Torday, C.; Varga, G.; Vecsei, L.; Boros, M. Kynurenic acid inhibits intestinal hypermotility and xanthine oxidase activity during experimental colon obstruction in dogs (2008), Neurogastroenterol. Motil., 20, 53-62.
Organisms: Canis lupus familiaris
Natural substrates and products: xanthine + H2O + O2 -> urate + H2O2
Substrates and products: xanthine + H2O + O2 -> urate + H2O2 (production of superoxide radicals)
Activators (+): colon obstruction induces a hyperdynamic circulatory reaction, significantly elevated the motility index and increased mucosal leucocyte accumulation and XOR activity, the increase in activity is counteracted by kynurenic acid
Inhibitors (-): Kynurenic acid
Source tissue: colon; intestine
pH optimum: 7.4 (assay at)
Names used: xanthine oxidoreductase; XOR

Tsujii, A.; Nishino, T. Mechanism of transition from xanthine dehydrogenase to xanthine oxidase: Effect of guanidine-HCl or urea on the activity (2008), Nucleosides Nucleotides Nucleic Acids, 27, 881-887.
Organisms: Bos taurus
Natural substrates and products: xanthine + H2O + O2 -> urate + H2O2
Substrates and products: the enzyme also catalyzes the oxidation of hypoxanthine to xanthine as xanthine dehydrogenase, EC 1.17.1.4, using NAD+ a oxidant substrate, XDH, mechanism of transition between XOR and XDH, after conversion reversibly via disulfide formation or irreversibly via proteolytic cleavage involving residues R335, R427, W336, and F549, overview
Cofactors: FAD (required for reoxidation of the enzyme, contains two non-identical [2Fe-2S] centers)
Metals and ions: Fe2+ (in [2Fe-2S] centers of FAD cofactor)
Localisation: extracellular
Source tissue: milk
Subunits: comparison of structural alterations of xanthine oxidase leading to xanthine dehydrogenase, EC 1.17.14, activity involving residues R335, R427, W336, and F549, mechanism of transition, overview
pH optimum: 7.8 (assay at)
Names used: xanthine oxidoreductase; XOR